# Kiss1
Organism: Rattus norvegicus
Protein name: Metastasis-suppressor KiSS-1

Receptors in cell-cell communication lists:
Kiss1r (KiSS-1 receptor): listed by ConnectomeDB2025; PMID 11385580, 11457843, 12879005, 15665093, 24900254
Npffr1 (Neuropeptide FF receptor 1): listed by ConnectomeDB2025; PMID 24900254
Npffr2 (Neuropeptide FF receptor 2): listed by ConnectomeDB2025; PMID 24900254